MNXR165016: glutaredoxin-dependent peroxiredoxin

Reaction: a hydroperoxy-fatty-acyl-[lipid] + a reduced glutaredoxin = an alcohol + an oxidized glutaredoxin + H2O
Not balanced or not checked.
Compounds:
- a hydroperoxy-fatty-acyl-[lipid] (MNXM730048; metacycM:A-LIPID-HYDROPEROXIDE), H4O2*, charge 0, SMILES [H]OO[*]([H])([H])[H]
- a reduced glutaredoxin (MNXM738115; metacycM:Red-Glutaredoxins), C10H15N5O4S2*4, charge 0, SMILES [*]NC(=O)C(CS)NC(=O)C([*])NC(=O)C([*])NC(=O)C(CS)N[*]
- an alcohol (MNXM730846; metacycM:Alcohols), H4O*, charge 0, SMILES [H]O[*]([H])([H])[H]
- an oxidized glutaredoxin (MNXM733039; metacycM:Ox-Glutaredoxins), C10H13N5O4S2*4, charge 0, SMILES [*]NC(=O)C1CSSCC(N[*])C(=O)NC([*])C(=O)NC([*])C(=O)N1
- H2O (WATER; mnx:WATER), H2O, charge 0, SMILES [H]O[H]
EC numbers: 1.11.1.25 (glutaredoxin-dependent peroxiredoxin)

The same reaction in each source database:
- MetaCyc RXN-20687: a reduced glutaredoxin + an organic hydroperoxide => an oxidized glutaredoxin + H2O + an alcohol
